# Ribonucleoside
KEGG compound C00911

## Properties
* Formula: C5H9O4R

## Reactions
* 3'-Ribonucleotide + H2O <=> Ribonucleoside + Orthophosphate (R03060, EC 3.1.3.6)
* 5'-Ribonucleotide + H2O <=> Ribonucleoside + Orthophosphate (R07297, EC 3.1.3.5, 3.1.3.31)

## Comment
* Generic compound in reaction hierarchy

## Cross-references
* PubChem: 4166
